ATM pathway
Source: NCI Pathway Interaction Database, through Pathway Commons. Organism: Homo sapiens.
Genes (34): ABL1, ABRAXAS1, ATM, BID, BLM, BRCA1, CDC25A, CDC25C, CHEK2, COP1, CTBP1, DCLRE1C, FANCD2, H2AX, KAT5, MDC1, MDM2, MRE11, NBN, RAD17, RAD50, RAD9A, RBBP8, RNF8, SMC1A, SMC3, TERF2, TOP3A, TP53BP1, TRIM28, UBE2N, UIMC1, XRCC4, YWHAB
These relations were computed from reaction records, so a cited paper may support only one of the underlying steps.

Binary relations derived from the pathway's reactions:
- ATM changes the state of ABL1 [PMID 9168116, 9168117, 10906134]; CHEK2 [PMID 9836640, 10097108, 10435585, 10744722, 10973490, 11025670 and 207 more]; DCLRE1C [PMID 15456891, 15468306, 15574327, 15723659, 16600297, 16874298 and 7 more]; H2AX [PMID 9488723, 10477747, 10734083, 10959836, 11571274, 11934988 and 260 more]; SMC1A [PMID 11877376, 11877377, 12447382, 12607003, 12607005, 14695167 and 52 more]; SMC3 [PMID 15302935, 15737063, 16964243, 17412408, 17525332, 18442975 and 33 more]; XRCC4 [PMID 17486112].
- BRCA1 changes the state of CHEK2 [PMID 9836640, 10097108, 10435585, 10973490, 11025670, 12364621 and 2 more]; SMC1A [PMID 11673449, 11877376, 11877377, 15175241, 19146767]; SMC3 [PMID 11673449, 18442975, 19146767].
- CHEK2 changes the state of CDC25C [PMID 7982962, 9278511, 9278512, 9543386, 9836640, 9889122 and 74 more].
- Each of H2AX, MDC1, RNF8, TP53BP1 changes the state of CHEK2 [PMID 9836640, 10097108, 10435585, 10973490, 11025670, 12364621 and 2 more]; DCLRE1C [PMID 15456891, 15468306, 15574327, 15723659]; SMC3 [PMID 18442975].
- KAT5 changes the state of ATM [PMID 11454856, 12393752, 12556884, 14532133, 15064416, 15510216 and 9 more].
- Each of MRE11, NBN, RAD50 changes the state of CHEK2 [PMID 9836640, 10097108, 10435585, 10973490, 11025670, 12364621 and 2 more]; DCLRE1C [PMID 15456891, 15468306, 15574327, 15723659]; H2AX [PMID 9488723, 10959836, 11571274, 11934988, 12607005, 12792649 and 8 more]; SMC3 [PMID 18442975]; XRCC4 [PMID 17486112].
- UBE2N changes the state of ATM, MRE11, NBN, RAD50, RNF8 [PMID 18001824, 18001825, 18006705]; H2AX [PMID 18001824, 18001825, 18006705, 19203578, 19203579, 22589545 and 1 more]; MDC1 [PMID 18001824, 18001825, 18006705, 22635276, 22661230].
- ATM controls phosphorylation of BID [PMID 16122425, 16122426]; BLM [PMID 12034743, 14729972, 16199871, 16880735, 21712546, 25766002 and 2 more]; CHEK2 [PMID 9836640, 10097108, 10435585, 10744722, 10973490, 11025670 and 203 more]; COP1 [PMID 16931761, 20843328, 25957415]; DCLRE1C [PMID 15456891, 15468306, 15574327, 15723659, 16600297, 16874298 and 7 more]; FANCD2 [PMID 12086603, 12447395, 12612651, 14988723, 15302935, 16943440 and 8 more]; H2AX [PMID 9488723, 10477747, 10734083, 11571274, 12519769, 12607005 and 249 more]; MDM2 [PMID 10611322, 11331603, 12383858, 14654783, 17936559, 19816404 and 14 more]; RAD17 [PMID 10608806, 11418864, 11687627, 14871926, 16705183, 16872911 and 12 more]; RAD9A [PMID 11278446, 12709442, 12734188, 17525332, 20305300, 21659604 and 6 more]; SMC1A [PMID 11877376, 11877377, 12447382, 12607003, 12607005, 14695167 and 52 more]; TRIM28 [PMID 16862143, 16964243, 17525332, 17942393, 18452278, 18657500 and 43 more].
- BRCA1 controls phosphorylation of CHEK2 [PMID 9836640, 10097108, 10435585, 10973490]; SMC1A [PMID 11877376, 11877377, 15175241].
- CHEK2 controls phosphorylation of CDC25A [PMID 9836640, 11298456, 12399544, 12676583, 12759351, 14559997 and 6 more]; CDC25C [PMID 7982962, 9278511, 9278512, 9543386, 9836640, 9889122 and 74 more].
- Each of H2AX, MDC1, RNF8, TP53BP1 controls phosphorylation of CHEK2 [PMID 9836640, 10097108, 10435585, 10973490]; DCLRE1C [PMID 15456891, 15574327, 15723659]; SMC1A [PMID 11877376, 11877377, 15175241]; TRIM28 [PMID 16862143, 20081839].
- Each of MRE11, NBN, RAD50 controls phosphorylation of CHEK2 [PMID 9836640, 10097108, 10435585, 10973490]; DCLRE1C [PMID 15456891, 15574327, 15723659]; FANCD2 [PMID 12086603, 12447395]; H2AX [PMID 9488723, 11571274, 17486112]; SMC1A [PMID 11877376, 11877377, 15175241]; TRIM28 [PMID 16862143, 20081839].
- Each of ATM, MRE11, NBN, RAD50 controls transport of SMC1A [PMID 11877376, 11877377, 15175241]; TRIM28 [PMID 16862143, 20081839]; XRCC4 [PMID 17486112].
- BRCA1 controls transport of SMC1A [PMID 11877376, 11877377, 15175241].
- Each of H2AX, MDC1, RNF8, TP53BP1 controls transport of SMC1A [PMID 11877376, 11877377, 15175241]; TRIM28 [PMID 16862143, 20081839].
- Found in complexes with one another: ABRAXAS1, ATM, BRCA1, H2AX, MDC1, MRE11, NBN, RAD50, RNF8, TP53BP1, UIMC1 [PMID 8756642, 9590181, 9651580, 9705271, 10346816, 10426999 and 28 more].
- Found in complexes with one another: BRCA1, CTBP1, RBBP8 [PMID 10196224, 11751867, 16287852, 16391231, 16843262, 17525340].
- Found in complexes with one another: ATM, TERF2.
- Found in complexes with one another: BLM, TOP3A [PMID 10734115, 12724401, 12973351, 14681455, 15775963, 24984776].
- Found in complexes with one another: CDC25C, YWHAB.